Curated chemical-gene interactions, Comparative Toxicogenomics Database
Organism: Oryctolagus cuniculus

The compound results in decreased activity of protein:
- DIO1 (PMID 19519149)

Compound: methyl iodide (MeSH C014055)
